LINC02288 (Homo sapiens): relations recorded in Comparative Toxicogenomics Database

LINC02288 is affected by aflatoxin B1 [PMID 30157460]; benzo[e]pyrene [PMID 30157460]; methapyrilene [PMID 30157460].